Landomycin biosynthesis
Delineation of gilvocarcin, jadomycin, and landomycin pathways through combinatorial biosynthetic enzymology. Madan K Kharel, et al. Curr Opin Chem Biol. ;16(0):10.1016/j.cbpa.2012.03.007. PMC3820281, F5

Landomycin biosynthesis. The pathway leading to the three different series of landomycins, with different aglycones, is depicted in black, while shunt pathways are shown in blue.

Automatic matches of the figure's words to Homo sapiens gene names (unchecked): DECR1, FMN1, CXCR1, NR4A3, HMOX1
